hypothetical protein (PA4388)

Organism: Pseudomonas aeruginosa PAO1
Location: Cytoplasmic
General function: oxidation-reduction process
Specific function: FMN binding, oxidoreductase activity, pyridoxamine-phosphate oxidase activity

Gene Ontology
Function: FMN binding; oxidoreductase activity; pyridoxamine-phosphate oxidase activity
Process: oxidation-reduction process